Text mining of the figure suggests these Homo sapiens genes: SUMO1, G6PD, UBL4A, DECR1, NFKB1, RELA, SYT1, GORASP1, WNK1

Caption: High levels of G6PD suggest that this pathway plays a major role in metabolic changes caused by RCC.
Paper: Renal Cell Carcinoma as a Metabolic Disease: An Update on Main Pathways, Potential Biomarkers, and Therapeutic Targets. Nicola Antonio di Meo, et al. Int J Mol Sci. 2022 Nov;23(22):14360. PMC9698586, F2
Pathway figure: Renal Cell Carcinoma as a Metabolic Disease: An Update on Main Pathways, Potential Biomarkers, and Therapeutic Targets
